MNXR131112: zeatin O-beta-D-xylosyltransferase

Reaction: UDP (MNXM1102128) + O-beta-D-Xylosyldihydrozeatin (MNXM168721) = UDP-alpha-D-xylose (MNXM1363954) + dihydrozeatin (MNXM1371432)
Not balanced or not checked.
Compounds:
- UDP (MNXM1102128; chebi:58223), C9H11N2O12P2, charge -3, SMILES O=C1C=CN([C@@H]2O[C@H](COP(=O)([O-])OP(=O)([O-])[O-])[C@@H](O)[C@H]2O)C(=O)N1
- O-beta-D-Xylosyldihydrozeatin (MNXM168721; sabiorkM:27420)
- UDP-alpha-D-xylose (MNXM1363954; chebi:57632), C14H20N2O16P2, charge -2, SMILES O=C1C=CN([C@@H]2O[C@H](COP(=O)([O-])OP(=O)([O-])O[C@H]3OC[C@@H](O)[C@H](O)[C@H]3O)[C@@H](O)[C@H]2O)C(=O)N1
- dihydrozeatin (MNXM1371432; chebi:17874), C10H15N5O, charge 0, SMILES C[C@@H](CO)CCNC1=NC=NC2=C1NC=N2
EC numbers: 2.4.2.40 (zeatin O-beta-D-xylosyltransferase)

The same reaction in each source database:
- SABIO-RK 12147: UDPxylose + Dihydrozeatin = UDP + O-beta-D-Xylosyldihydrozeatin
